Curated model of A. baumannii AB0057 (BioModels MODEL2406250011): Ascorbate and aldarate metabolism
Organism: Acinetobacter baumannii AB0057
5 reactions and 4 genes.

reaction | equation | compartment | EC | gene rule | PMID
L-Arabinonate hydro-lyase | L-Arabinonate <=> 2-Dehydro-3-deoxy-L-pentonate + H2O | cytoplasm | 4.2.1.25 | g.1744.peg.1767 | -
Galactarate dehydratase | D-Galactarate => 5-Dehydro-4-deoxy-D-glucarate + H2O | cytoplasm | 4.2.1.42 | g.1744.peg.721 | -
5 dehydro 4 deoxyglucarate dehydratase | 5-Dehydro-4-deoxy-D-glucarate + H+ <=> 2,5-Dioxopentanoate + CO2 + H2O | cytoplasm | 4.2.1.41 | g.1744.peg.725 | -
Glucarate dehydratase | D-glucarate(2-) => 5-Dehydro-4-deoxy-D-glucarate + H2O | cytoplasm | 4.2.1.40 | g.1744.peg.393 | -
D-glucarate hydro-lyase | D-glucarate(2-) => 2-Dehydro-3-deoxy-D-glucarate + H2O | cytoplasm | 4.2.1.40 | g.1744.peg.393 | -